Reaction: pseudouridine(914) in M. jannaschii 16S rRNA (MNXM1090339) + S-adenosyl-L-methionine (MNXM1363767) = N(1)-methylpseudouridine(914) in M. jannaschii 16S rRNA (MNXM1090340) + S-adenosyl-L-homocysteine (MNXM1102167)
Not balanced or not checked.

The same reaction in each source database:
- Rhea: pseudouridine(914) in M. jannaschii 16S rRNA + S-adenosyl-L-methionine = N(1)-methylpseudouridine(914) in M. jannaschii 16S rRNA + S-adenosyl-L-homocysteine + H(+)

Names: rRNA small subunit pseudouridine methyltransferase Nep1
EC numbers: 2.1.1.260 (rRNA small subunit pseudouridine methyltransferase Nep1)
Source identifiers: Rhea 46716
MetaNetX MNXR168927
